ACKR3-ADRA1A-AVPR1A complex
Homo sapiens, CORUM

The study provides evidence that chemokine (C-X-C motif) receptor 4, atypical chemokine receptor 3, alpha-1a-adrenoceptor, and arginine vasopressin receptor 1A form hetero-oligomers composed of 2-4 different protomers. Hetero-oligomerization per se and ligand binding to individual protomers regulate agonist-induced coupling to the signaling transducers of interacting receptor partners. The findings support the concept that receptor hetero-oligomers form supramolecular machineries with molecular signaling properties distinct from the individual protomers. These findings provide a mechanism for the phenomenon of context-dependent receptor function (PMID: 34032285).

Functions: G protein-coupled receptor signaling pathway; adrenergic receptor signaling pathway
Cell line: HEK293T cells
Purification: bioluminescence resonance energy transfer
Reference: PMID 34032285

Subunits (3):
- ACKR3 (atypical chemokine receptor 3): Atypical chemokine receptor 3
- ADRA1A (adrenoceptor alpha 1A): Alpha-1A adrenergic receptor
- AVPR1A (arginine vasopressin receptor 1A): Vasopressin V1a receptor
